Sorliamfetol
KEGG drug group DG02989

Class
* Neuropsychiatric agent
* DG03059  Noradrenalin and dopamine reuptake inhibitor (NDRI)

Members
* D11315  Solriamfetol (USAN)
* D11328  Solriamfetol hydrochloride (USAN)  <US>

Comment
* ATC code: N06BA14
